Complex: BLOC-3 (biogenesis of lysosome-related organelles complex 3)
Organism: Homo sapiens
Source: CORUM
Cell line: HeLa cells
Purification: coimmunoprecipitation; cosedimentation through density gradient
Reference: PMID 12847290
The results suggest that HPS1 and HPS4 are components of a protein complex that regulates the intracellular localization of lysosomes and late endosomes and may function in a BLOC-1-dependent pathway for melanosome biogenesis.
Functions: endosome organization; vacuole organization; lysosome organization; BLOC complex
Disease: HPS1-7 are involved in Hermansky-Pudlak syndrome (HPS), which comprises at least seven different autosomal recessive disorders (referred to as HPS-1 through -7) that share the clinical manifestations of oculocutaneous albinism combined with platelet storage pool deficiency and do not present with the severe immunodeficiency and giant intracellular granules characteristic of Chediak-Higashi syndrome (PMID:15030569).

Subunits (2):
- HPS1 (HPS1 biogenesis of lysosomal organelles complex 3 subunit 1): BLOC-3 complex member HPS1
- HPS4 (HPS4 biogenesis of lysosomal organelles complex 3 subunit 2): BLOC-3 complex member HPS4
